Organism: Homo sapiens
Source: Ramilowski location, location

Members (2371):
AADACL4, AAK1, AATK, ABCA1, ABCA10, ABCA12, ABCA13, ABCA3, ABCA4, ABCA6, ABCA9, ABCB11, ABCC11, ABCC12, ABCC2, ABCC3, ABCC4, ABCC5, ABCC6, ABCC8, ABCC9, ABCG4, ABCG5, ABCG8, ABHD1, ABHD12, ABHD13, ABHD14A, ABHD16A, ABHD2, ABHD3, ABHD6, ABTB3, ACKR1, ACP4, ACSBG2, ACVR1, ACVR1C, ACVR2A, ACVRL1, ADAM11, ADAM17, ADAM18, ADAM19, ADAM2, ADAM20, ADAM21, ADAM22, ADAM29, ADAM30
ADAM32, ADAM33, ADAM7, ADAM8, ADCK2, ADCK5, ADCY1, ADCY2, ADCY3, ADCY4, ADCY5, ADCY6, ADCY7, ADCY8, ADCY9, ADIG, ADIPOR1, ADIPOR2, AGPAT1, AGPAT2, AGPAT4, AIG1, AKAP10, AKAP13, AKAP5, AKT3, ALCAM, ALG2, AMHR2, AMIGO3, AMN, ANK1, ANK2, ANKAR, ANKH, ANKRA2, ANKRD46, ANTKMT, ANTXRL, AOC3, AP1S1, AP1S2, AP1S3, AP2A1, AP2A2, AP2B1, AP2M1, AP2S1, AP4M1, AP4S1
APCDD1L, APH1B, APMAP, APOO, APP, APPBP2, APRG1, AQP1, AQP10, AQP11, AQP12A, AQP12B, AQP4, AQP5, AQP7, AQP8, AQP9, AREG, AREL1, ARFGEF1, ARFGEF2, ARFGEF3, ARHGAP15, ARHGAP17, ARHGAP27, ARHGAP32, ARHGAP5, ARHGEF1, ARHGEF11, ARHGEF12, ARIH2OS, ARL6IP6, ARLN, ARMCX1, ARMCX2, ARMCX3, ARMCX4, ARMCX6, ARMH3, ARMH4, ARRB1, ARRB2, ARSH, ARV1, ASAP1, ASGR1, ASGR2, ASIC4, ASPHD1, ASPHD2
ASPRV1, ASTN1, ASTN2, ATP12A, ATP13A1, ATP13A2, ATP13A3, ATP13A4, ATP13A5, ATP1A2, ATP2C2, ATP6AP1L, ATP6AP2, ATP6V0D1, ATP6V0E1, ATP6V0E2, ATP6V1D, ATP8A2, ATP8B2, ATP8B3, ATP8B4, ATPSCKMT, ATRNL1, ATXN2L, AVL9, AXIN1, BAALC, BACE1, BACE2, BAIAP2, BAMBI, BCAM, BCAN, BEAN1, BEGAIN, BFSP1, BFSP2, BLCAP, BLTP1, BMPR1A, BMPR1B, BMPR2, BNIP3L, BRI3, BRICD5, BROX, BSPRY, BTLA, BTN1A1, BTN2A1
BTN2A2, BTNL2, BTNL3, BTNL8, BTNL9, C10orf105, C11orf24, C11orf87, C14orf132, C16orf54, C17orf78, C19orf18, C1GALT1, C1GALT1C1, C1orf115, C1orf159, C1orf162, C1orf185, C1orf210, C1orf43, C20orf141, C2CD2L, C2orf74, C3orf18, C3orf20, C3orf33, C3orf80, C9orf57, CA12, CA14, CACFD1, CACHD1, CACNA1A, CACNA1B, CACNA1C, CACNA1D, CACNA1E, CACNA1F, CACNA1G, CACNA1H, CACNA1I, CACNA1S, CACNA2D1, CACNA2D2, CACNA2D3, CACNA2D4, CACNG1, CACNG2, CACNG3, CACNG5
CACNG6, CACNG7, CACNG8, CADM4, CALHM2, CALHM3, CALHM4, CALHM5, CALHM6, CAMLG, CASD1, CATSPERB, CATSPERE, CATSPERG, CAV1, CAV2, CAV3, CAVIN1, CAVIN2, CBARP, CCDC107, CCDC136, CCDC167, CCDC180, CCDC47, CCDC51, CCDC88A, CCDC90B, CCDC91, CCND1, CCND2, CCND3, CD101, CD151, CD164L2, CD19, CD2, CD200R1L, CD207, CD226, CD244, CD247, CD248, CD27, CD276, CD28, CD302, CD320, CD34, CD36
CD37, CD38, CD3D, CD3E, CD3G, CD44, CD53, CD6, CD69, CD7, CD70, CD72, CD80, CD81, CD82, CD83, CD9, CD93, CD96, CD99, CDAN1, CDC14C, CDHR4, CDK4, CDON, CDRT15L2, CEACAM19, CEACAM20, CEACAM21, CEACAM3, CEACAM4, CEMIP2, CEND1, CERK, CFAP47, CFAP65, CFAP95, CHMP3, CHN2, CHODL, CHP1, CHRFAM7A, CIB1, CIP2A, CKLF, CLCC1, CLCN1, CLCN2, CLCN3, CLCNKA
CLDND1, CLDND2, CLEC10A, CLEC14A, CLEC17A, CLEC1A, CLEC1B, CLEC2B, CLEC2L, CLEC4A, CLEC4C, CLEC4D, CLEC4E, CLEC4F, CLEC4G, CLEC6A, CLEC9A, CLIC2, CLIC3, CLIC5, CLINT1, CLMN, CLPTM1, CLPTM1L, CLRN1, CLRN2, CLRN3, CLTA, CLTB, CLTC, CLTCL1, CLTRN, CMTM1, CMTM2, CMTM3, CMTM4, CMTM5, CMTM6, CMTM7, CMTM8, CMTR2, CNGA1, CNGA2, CNGA3, CNGA4, CNGB1, CNGB3, CNIH4, CNKSR1, CNKSR2
CNP, CNPPD1, CNTNAP1, CNTNAP2, CNTNAP3B, CNTNAP4, CNTNAP5, COL17A1, COL25A1, COL6A2, COLEC12, COMTD1, COQ8B, CPD, CPEB1, CPLANE1, CPLX3, CPLX4, CR1, CR1L, CR2, CRBN, CREB3, CRELD1, CRTAM, CSF2RB, CSMD1, CTAGE1, CTAGE15, CTAGE4, CTAGE6, CTAGE9, CTXN1, CTXN2, CTXN3, CWH43, CXorf1, CXorf66, CYB561, CYB561D1, CYB561D2, CYB5R1, CYBC1, CYBRD1, CYP17A1, CYP19A1, CYP20A1, CYP26C1, CYP27C1, CYP2W1
CYSTM1, CYYR1, DAB2, DAB2IP, DAPP1, DCAF17, DCBLD1, DCBLD2, DCC, DCHS2, DCST1, DCST2, DCTN2, DCXR, DENND5B, DGCR2, DGKD, DGKE, DGKG, DGKK, DHRS3, DIO2, DISP1, DISP2, DISP3, DLC1, DLG1, DLG2, DLGAP4, DLK1, DLK2, DLL1, DLL3, DLL4, DMAC1, DMTN, DNAJA1, DNAJA2, DNAJA4, DNAJB12, DNAJB14, DNAJC15, DNAJC16, DNAJC18, DNAJC22, DNAJC25, DNAJC4, DNAJC5, DNAJC5B, DNAJC5G
DOCK1, DPEP2, DPEP3, DPP10, DPP6, DPY19L1, DPY19L2, DPY19L3, DPY19L4, DSE, DSEL, DST, DUOXA1, DYNLT2, ECEL1, EDA2R, EDAR, EEF1AKMT3, EFNA5, EFNB1, EFNB2, EFNB3, EGF, EHBP1, ELAPOR1, ELAPOR2, ELFN1, ELFN2, ELMO2, EMB, EMC1, EMC10, EMC3, EMC4, EMC6, EMC7, EMCN, EMP1, EMP2, EMP3, ENG, ENPEP, ENPP3, ENPP5, ENPP7, ENTPD1, ENTPD2, ENTPD3, ENTREP1, ENTREP2
ENTREP3, EPGN, EPHA6, EPHB6, EPHX4, EPN1, EPS15, EPS15L1, ERC1, ERLN, ERMARD, ESYT1, EVA1B, EVA1C, EVI2A, EVI2B, F3, FAAH2, FADS6, FAM118A, FAM151A, FAM156A, FAM162A, FAM162B, FAM163A, FAM163B, FAM171A1, FAM171A2, FAM171B, FAM174A, FAM174B, FAM174C, FAM180B, FAM187A, FAM187B, FAM200A, FAM209A, FAM209B, FAM210A, FAM210B, FAM234A, FAM234B, FAM241A, FAM241B, FAM8A1, FAT3, FAT4, FATE1, FAXC, FAXDC2
FBXL2, FCHO1, FCHO2, FCMR, FCRL6, FER, FER1L5, FER1L6, FERMT2, FGFRL1, FIBCD1, FICD, FILIP1L, FIMP, FKBP11, FLNC, FLOT1, FLOT2, FLRT1, FLRT2, FLRT3, FLT3, FMR1NB, FNBP1, FNDC10, FNDC3B, FNDC4, FNDC9, FOCAD, FOXRED1, FRMD3, FRMD5, FRRS1, FRS3, FXYD1, FXYD2, FXYD3, FXYD4, FXYD5, FXYD6, FXYD7, FZD1, FZD2, FZD3, FZD4, FZD6, FZD7, FZD8, GAPDH, GAPVD1
GAS2, GBP3, GBP5, GBP7, GDE1, GDI2, GDPD1, GDPD3, GDPD4, GFRAL, GGT1, GGT2P, GGT5, GGT6, GGT7, GIMAP2, GINM1, GIPC1, GLIPR1, GLIPR1L2, GLT6D1, GLT8D1, GLT8D2, GNA12, GNA13, GNAQ, GNAZ, GOLM2, GORASP2, GP1BA, GP1BB, GP5, GP9, GPA33, GPR107, GPR108, GPR137, GPR137C, GPR155, GPR180, GPR89B, GPX8, GRAMD1A, GRAMD1B, GRAMD1C, GRAMD2A, GREB1, GREB1L, GRINA, GRIP2
GRK1, GRK6, GRK7, GTSCR1, GUCA1A, GUCY2D, GUCY2F, GXYLT1, GXYLT2, GYPE, HAS1, HAS2, HAS3, HAVCR1, HAVCR2, HCK, HCLS1, HCN1, HCN2, HCN3, HCN4, HCST, HECTD4, HEPACAM, HEPH, HEPHL1, HERC1, HERPUD2, HFE, HHLA2, HIDE1, HIGD1B, HIGD1C, HILPDA, HLA-A, HLA-B, HLA-C, HLA-E, HLA-F, HLA-G, HPN, HRCT1, HRK, HS6ST1, HS6ST2, HS6ST3, HSD17B2, HVCN1, HYAL4, HYCC1
IBTK, ICAM1, ICAM2, ICAM3, ICAM5, ICOSLG, IER3, IFI27, IFI27L1, IFI27L2, IFI6, IFNAR1, IFNAR2, IFNGR1, IFNGR2, IFNLR1, IGDCC3, IGF1R, IGSF1, IGSF23, IGSF3, IGSF6, IL10RA, IL10RB, IL11RA, IL12RB1, IL12RB2, IL13RA1, IL13RA2, IL15RA, IL17RA, IL18R1, IL18RAP, IL1R1, IL1RAPL2, IL1RL2, IL20RA, IL20RB, IL21R, IL22RA1, IL27RA, IL2RA, IL2RB, IL2RG, IL3RA, IL5RA, ILDR2, ILVBL, IMPG2, INAFM1
INPP5A, INPP5B, INPP5D, INPPL1, INSRR, INTS5, INVS, IRAG1, ITFG1, ITGA1, ITGA10, ITGA11, ITGA2, ITGA2B, ITGA3, ITGA4, ITGA5, ITGA7, ITGA8, ITGA9, ITGAD, ITGAE, ITGAL, ITGAM, ITGAV, ITGAX, ITGB2, ITGB4, ITGB5, ITGB6, ITGB7, ITGB8, ITM2A, ITPRIPL1, ITPRIPL2, ITSN1, IZUMO1, IZUMO2, JAG1, JAG2, JAKMIP1, JTB, JUP, KCNA1, KCNA10, KCNA2, KCNA4, KCNA5, KCNA6, KCNA7
KCNB1, KCNB2, KCNC1, KCNC2, KCNC3, KCNC4, KCND1, KCND3, KCNE1, KCNE2, KCNE3, KCNE4, KCNE5, KCNF1, KCNG1, KCNG2, KCNG3, KCNH2, KCNH3, KCNH4, KCNH5, KCNH6, KCNH7, KCNH8, KCNJ10, KCNJ11, KCNJ12, KCNJ13, KCNJ14, KCNJ15, KCNJ16, KCNJ2, KCNJ3, KCNJ5, KCNJ6, KCNJ8, KCNJ9, KCNK1, KCNK10, KCNK12, KCNK13, KCNK15, KCNK16, KCNK17, KCNK2, KCNK3, KCNK4, KCNK5, KCNK6, KCNK7
KCNK9, KCNMA1, KCNMB1, KCNMB2, KCNMB3, KCNMB4, KCNN1, KCNN2, KCNN3, KCNN4, KCNQ2, KCNQ3, KCNQ5, KCT2, KHDC1, KHDRBS1, KIAA1549, KIAA1549L, KIAA2013, KIDINS220, KLHDC7A, KLRB1, KLRC1, KLRC2, KLRC3, KLRC4, KLRD1, KLRF1, KLRG2, KLRK1, KNCN, KREMEN1, KREMEN2, KRT10-AS1, KRTCAP2, KRTCAP3, KSR1, KSR2, LAG3, LANCL1, LAYN, LDAF1, LDLR, LDLRAD1, LDLRAD2, LEMD1, LEPROTL1, LHFPL1, LHFPL2, LHFPL3
LHFPL4, LHFPL6, LHFPL7, LILRA1, LILRA2, LILRA4, LILRA5, LILRA6, LILRB1, LILRB2, LILRB5, LIM2, LINGO2, LINGO3, LINGO4, LIPE, LIPH, LIPI, LMBR1, LMBRD2, LMTK2, LMTK3, LNPK, LRFN1, LRFN2, LRFN4, LRFN5, LRIG1, LRIT2, LRP1, LRP10, LRP11, LRP12, LRP1B, LRP2, LRP3, LRP4, LRP5, LRP6, LRRC1, LRRC15, LRRC19, LRRC24, LRRC25, LRRC3, LRRC32, LRRC37A, LRRC37A2, LRRC37A3, LRRC37B
LRRC3B, LRRC3C, LRRC4, LRRC4B, LRRC53, LRRC66, LRRC70, LRRC8A, LRRC8B, LRRC8D, LRRC8E, LRRK2, LRRN1, LRRN2, LRRN3, LRRN4, LRRN4CL, LRTM1, LRTM2, LSMEM1, LSMEM2, LST1, LTA, LTB, LTBR, LTK, LY75, LY9, LYSET, LYSMD3, LYSMD4, LYVE1, MADCAM1, MADD, MAG, MAL, MALL, MALRD1, MAMDC4, MANBAL, MANSC1, MANSC4, MAP3K12, MAP3K13, MAPK10, MARCKS, MARCO, MARVELD3, MATK, MBOAT1
MBOAT2, MBOAT7, MBTPS2, MCAM, MCEMP1, MCF2, MCL1, MCOLN2, MCOLN3, MCTP1, MCTP2, MCUB, MED28, MEGF8, MEGF9, MEP1A, MERTK, MET, METTL21A, METTL23, METTL25B, MFGE8, MFRP, MFSD1, MFSD10, MFSD11, MFSD12, MFSD13A, MFSD14A, MFSD14B, MFSD14CP, MFSD2B, MFSD3, MFSD4A, MFSD5, MFSD6, MFSD6L, MFSD9, MGARP, MICU3, MIGA1, MIGA2, MINAR1, MINAR2, MITD1, MLC1, MMEL1, MMP14, MMP15, MMP2
MMP23B, MOB4, MOSPD1, MOSPD2, MOSPD3, MPC1L, MPDU1, MPEG1, MPL, MPP1, MPP7, MPV17L2, MPZL1, MPZL2, MPZL3, MRC2, MROH7, MS4A10, MS4A12, MS4A13, MS4A14, MS4A15, MS4A18, MS4A2, MS4A4A, MS4A4E, MS4A5, MS4A6A, MS4A6E, MS4A7, MS4A8, MSLNL, MSR1, MSRA, MST1R, MTCL3, MTMR3, MTMR4, MTNAP1, MTX1, MUC12, MUC22, MUC3A, MUC3B, MUC4, MUCL1, MUCL3, MXRA7, MXRA8, MYADM
MYADML2, MYCBPAP, MYH7B, MYMK, MYO6, MYO9A, MYORG, MYRF, MYRFL, NAALAD2, NAALADL2, NALCN, NALF1, NALF2, NAPA, NAPB, NAPEPLD, NAPG, NAT14, NAT8, NAT8B, NAT8L, NBEA, NCEH1, NCSTN, NEMP1, NEMP2, NEPRO, NETO2, NEU3, NEU4, NFXL1, NGEF, NGFR, NINJ1, NINJ2, NIPAL1, NIPAL2, NIPAL3, NIPAL4, NKPD1, NKTR, NOMO1, NOMO3, NOS3, NOX3, NOX5, NPDC1, NPIPB3, NPIPB5
NPR1, NPR2, NPR3, NPTXR, NRG1, NRP2, NRROS, NRSN1, NRSN2, NRXN2, NRXN3, NSDHL, NSMF, NTRK3, NUCB2, NUMB, NUP210L, NXPE2, NYNRIN, OCLN, OCRL, OCSTAMP, ODF4, ODR4, OGFOD3, OGT, OPN1LW, OPN1MW, OPN1SW, OPN3, OPN5, OR8J2, ORAI2, ORAI3, OSBP2, OSMR, OSTC, OTOP1, OTOP2, OTOP3, P2RX1, P2RX2, P2RX3, P2RX4, P2RX5, P2RX6, PACC1, PACSIN1, PACSIN2, PAK2
PALS2, PAM, PAQR4, PAQR5, PAQR6, PAQR9, PATJ, PCNX1, PCNX2, PCNX3, PCNX4, PCSK4, PCYT1A, PDCD1, PDE3A, PDE3B, PDE4A, PDE4D, PDE6B, PDPN, PDZK1, PDZK1IP1, PEF1, PET100, PEX5L, PGAP4, PGAP6, PGBD5, PGLYRP2, PGRMC2, PHEX, PHLDA2, PHLDA3, PHLDB2, PHLPP1, PHLPP2, PI16, PI4K2A, PI4K2B, PIANP, PICALM, PIEZO2, PIGP, PIGQ, PIK3C2G, PIK3IP1, PIK3R5, PILRB, PIP4K2C, PIP5KL1
PIRT, PKD1, PKD1L1, PKD1L2, PKD1L3, PKD2, PKD2L1, PKD2L2, PKDREJ, PKHD1, PKHD1L1, PKN2, PLA2G2A, PLA2G4C, PLA2G6, PLAAT1, PLAAT2, PLAAT3, PLAAT4, PLCB3, PLCD3, PLCD4, PLCH1, PLD2, PLD4, PLD5, PLEKHA4, PLEKHA8, PLEKHB1, PLET1, PLIN2, PLLP, PLP1, PLP2, PLPP2, PLPP4, PLPP5, PLPP6, PLPP7, PLSCR1, PLSCR2, PLSCR4, PLVAP, PLXDC2, PLXNC1, PNKD, PNLDC1, PNPLA3, PNPLA7, PODXL
PODXL2, PON2, POPDC1, POPDC2, POPDC3, PPM1L, PPP1R14C, PPP1R3A, PPP1R3F, PPP2R2B, PRCD, PRKCB, PRKCI, PRKD3, PRLR, PROCR, PRPH2, PRR7, PRRG1, PRRG2, PRRG3, PRRG4, PRRT3, PRRT4, PRSS55, PRTG, PSD2, PSTPIP2, PTCH1, PTCH2, PTCHD3, PTCHD4, PTCRA, PTGES, PTK6, PTK7, PTPRA, PTPRB, PTPRC, PTPRCAP, PTPRD, PTPRF, PTPRG, PTPRH, PTPRM, PTPRN, PTPRO, PTPRQ, PTPRS, PTPRT
PTPRZ1, PTTG1IP, PVRIG, QSOX2, RAB1B, RAB24, RAB27A, RAB27B, RAB30, RAB35, RAB42, RAB4A, RAET1E, RALBP1, RAMP1, RAMP2, RAMP3, RAPGEF4, RARRES1, RDH5, RDH8, REEP1, REEP2, REEP3, REEP4, REEP5, REEP6, REN, REPS1, RETREG2, RETREG3, RFFL, RFT1, RGR, RGS14, RGS17, RGS19, RGS20, RGS5, RGS6, RGS9, RGS9BP, RGSL1, RHAG, RHBDD1, RHBDD3, RHBDL1, RHBDL3, RHCE, RHD
RHEX, RHO, RIC1, RIN1, RIPK4, RMDN2, RNASEK, RNF112, RNF121, RNF122, RNF130, RNF144A, RNF145, RNF148, RNF149, RNF150, RNF175, RNF182, RNF183, RNF186, RNF19A, RNF215, RNF217, RNF222, RNF223, RNF26, RNF5, RNFT1, RNFT2, ROBO1, ROBO2, ROBO3, ROM1, ROR1, RPH3A, RPP38-DT, RPRM, RPRML, RPS6KC1, RRH, RTL1, RTP3, RTP4, RTP5, RUSF1, RUVBL1, RUVBL2, RXYLT1, RYK, RYR1
RYR2, RYR3, SBF2, SCAI, SCAMP3, SCAMP4, SCARB1, SCARF1, SCARF2, SCEL, SCIMP, SCN10A, SCN11A, SCN1A, SCN1B, SCN2A, SCN2B, SCN3A, SCN3B, SCN4A, SCN4B, SCN5A, SCN7A, SCN8A, SCN9A, SDC1, SDC2, SDC3, SDC4, SDIM1, SDK1, SDK2, SDR42E1, SEL1L2, SEL1L3, SELE, SELENBP1, SELENOI, SELL, SELP, SELPLG, SEMA4B, SEMA4F, SEMA5A, SEMA5B, SERAC1, SERINC2, SERINC4, SERP1, SERP2
SERPINA9, SERTM1, SFT2D1, SFT2D2, SFT2D3, SGIP1, SH2B1, SH2D3C, SH3BP4, SH3GL2, SHISA4, SHISA6, SHISA7, SHISA8, SHISAL1, SHISAL2A, SHISAL2B, SIDT1, SIGIRR, SIGLEC11, SIGLEC12, SIGLEC15, SIGLEC16, SIGLEC5, SIGLEC7, SIGLEC8, SIGLEC9, SIGLECL1, SIRPA, SIRPB1, SIRPB2, SIRPG, SLAMF7, SLAMF8, SLAMF9, SLC10A1, SLC10A2, SLC10A3, SLC10A4, SLC10A5, SLC10A6, SLC10A7, SLC11A1, SLC12A1, SLC12A2, SLC12A4, SLC12A5, SLC12A8, SLC13A1, SLC13A2
SLC13A4, SLC13A5, SLC15A1, SLC15A2, SLC15A4, SLC15A5, SLC17A1, SLC17A2, SLC17A4, SLC17A6, SLC17A7, SLC17A8, SLC17A9, SLC18A3, SLC18B1, SLC19A1, SLC19A2, SLC19A3, SLC1A1, SLC1A2, SLC1A3, SLC1A4, SLC1A5, SLC1A6, SLC1A7, SLC20A1, SLC22A10, SLC22A13, SLC22A14, SLC22A15, SLC22A16, SLC22A2, SLC22A23, SLC22A24, SLC22A25, SLC22A3, SLC22A31, SLC22A4, SLC22A5, SLC22A9, SLC23A3, SLC24A1, SLC24A2, SLC24A3, SLC24A4, SLC24A5, SLC26A1, SLC26A10P, SLC26A2, SLC26A4
SLC26A6, SLC26A8, SLC26A9, SLC27A4, SLC27A6, SLC28A2, SLC28A3, SLC29A3, SLC2A13, SLC2A14, SLC2A2, SLC2A3, SLC2A5, SLC2A7, SLC2A9, SLC30A9, SLC31A2, SLC34A1, SLC34A2, SLC34A3, SLC35A4, SLC35A5, SLC35C2, SLC35D3, SLC35E1, SLC35E2A, SLC35E2B, SLC35E3, SLC35E4, SLC35F1, SLC35F2, SLC35F3, SLC35F4, SLC35F5, SLC35G1, SLC35G2, SLC35G3, SLC35G5, SLC35G6, SLC36A3, SLC36A4, SLC37A1, SLC37A2, SLC37A3, SLC38A10, SLC38A11, SLC38A6, SLC38A7, SLC38A8, SLC38A9
SLC39A10, SLC39A11, SLC39A12, SLC39A3, SLC39A7, SLC39A8, SLC39A9, SLC3A1, SLC43A1, SLC43A2, SLC43A3, SLC44A2, SLC44A3, SLC44A4, SLC44A5, SLC45A1, SLC45A3, SLC45A4, SLC46A3, SLC49A3, SLC4A1, SLC4A11, SLC4A2, SLC4A3, SLC4A8, SLC4A9, SLC5A1, SLC5A11, SLC5A2, SLC5A3, SLC5A4, SLC5A5, SLC5A6, SLC5A7, SLC5A9, SLC66A2, SLC66A3, SLC6A1, SLC6A11, SLC6A12, SLC6A14, SLC6A15, SLC6A16, SLC6A18, SLC6A19, SLC6A2, SLC6A3, SLC6A5, SLC6A7, SLC6A8
SLC6A9, SLC7A1, SLC7A10, SLC7A11, SLC7A13, SLC7A14, SLC7A2, SLC7A4, SLC7A9, SLC8A2, SLC8A3, SLC9A1, SLC9A2, SLC9A5, SLC9B1, SLC9C2, SLFN12L, SLITRK1, SLITRK2, SLITRK3, SLITRK4, SLITRK5, SLITRK6, SMCO1, SMCO2, SMCO3, SMCO4, SMDT1, SMIM1, SMIM11, SMIM12, SMIM13, SMIM14, SMIM15, SMIM17, SMIM18, SMIM19, SMIM2, SMIM20, SMIM21, SMIM24, SMIM3, SMIM5, SMIM7, SMIM8, SMLR1, SMO, SMPD2, SNAP29, SNAP91
SNAPIN, SNCA, SNHG28, SNORC, SNPH, SNTB2, SNX11, SNX12, SNX14, SNX15, SORCS1, SORCS2, SORCS3, SORL1, SORT1, SPA17, SPACA1, SPAG4, SPAST, SPATA25, SPATA31A1, SPATA31A3, SPATA31A5, SPATA31A6, SPATA31A7, SPATA31D1, SPATA31E1, SPATA31F1, SPATA31J1, SPATA9, SPEM1, SPEM2, SPG11, SPG21, SPHK2, SPINT2, SPN, SPNS2, SPNS3, SPPL2C, SPPL3, SPRED1, SPRED2, SPRED3, SPRY1, SPRY3, SSMEM1, ST14, ST7, ST7L
STAB1, STAMBP, STARD10, STARD13, STBD1, STEAP1B, STIMATE, STK11, STK16, STK24, STK38L, STMN2, STOML1, STON1, STON2, STRN, STRN3, STRN4, STUM, STX11, STX19, STX1B, STX2, STX3, STX8, STXBP1, STXBP5L, STXBP6, STYK1, SUN3, SUSD1, SUSD2, SUSD3, SUSD4, SUSD5, SUSD6, SVEP1, SVOPL, SYNDIG1L, SYNGR1, SYNGR2, SYNGR3, SYNGR4, SYNJ2, SYPL2, SYT11, SYT13, SYT14, SYT17, SYT6
SYTL4, SYTL5, TAB2, TACSTD2, TAFA5, TAFAZZIN, TANGO6, TAPT1, TARM1, TAS2R1, TAS2R10, TAS2R13, TAS2R14, TAS2R16, TAS2R19, TAS2R20, TAS2R3, TAS2R30, TAS2R31, TAS2R38, TAS2R39, TAS2R4, TAS2R40, TAS2R41, TAS2R42, TAS2R43, TAS2R45, TAS2R46, TAS2R5, TAS2R50, TAS2R60, TAS2R7, TAS2R8, TAS2R9, TBC1D20, TBC1D9B, TCIRG1, TCP11, TCTA, TCTN2, TCTN3, TECRL, TEDDM1, TELO2, TENM3, TENM4, TESC, TEX2, TEX261, TEX28
TEX29, TEX38, TGFBR3L, TGM1, THBD, THSD1, THSD7B, TIMD4, TIMMDC1, TIRAP, TLCD1, TLCD2, TLCD4, TLCD5, TLR10, TLR2, TLR4, TLR5, TLR8, TM2D1, TM2D2, TM2D3, TM4SF1, TM4SF18, TM4SF19, TM4SF4, TM4SF5, TM6SF1, TM6SF2, TM9SF3, TM9SF4, TMBIM1, TMC1, TMC2, TMC3, TMC4, TMC5, TMC7, TMCC1, TMCC2, TMCC3, TMCO2, TMCO3, TMCO4, TMCO5A, TMCO6, TMEFF2, TMEM100, TMEM101, TMEM104
TMEM105, TMEM106A, TMEM107, TMEM108, TMEM115, TMEM116, TMEM117, TMEM119, TMEM120A, TMEM120B, TMEM121, TMEM123, TMEM125, TMEM128, TMEM129, TMEM131, TMEM131L, TMEM132B, TMEM132C, TMEM132D, TMEM132E, TMEM134, TMEM135, TMEM139, TMEM140, TMEM141, TMEM143, TMEM144, TMEM145, TMEM14A, TMEM14B, TMEM14EP, TMEM150B, TMEM150C, TMEM151A, TMEM151B, TMEM154, TMEM156, TMEM158, TMEM160, TMEM161A, TMEM161B, TMEM164, TMEM168, TMEM169, TMEM170A, TMEM170B, TMEM171, TMEM175, TMEM176A
TMEM177, TMEM178A, TMEM178B, TMEM179, TMEM179B, TMEM181, TMEM182, TMEM183A, TMEM183BP, TMEM184A, TMEM184B, TMEM184C, TMEM185A, TMEM185B, TMEM186, TMEM187, TMEM19, TMEM190, TMEM191B, TMEM196, TMEM198, TMEM200A, TMEM200B, TMEM200C, TMEM202, TMEM203, TMEM205, TMEM207, TMEM208, TMEM209, TMEM210, TMEM212, TMEM213, TMEM214, TMEM215, TMEM216, TMEM217, TMEM218, TMEM220, TMEM221, TMEM222, TMEM223, TMEM225, TMEM229A, TMEM229B, TMEM230, TMEM232, TMEM233, TMEM234, TMEM235
TMEM236, TMEM237, TMEM238, TMEM239, TMEM240, TMEM241, TMEM242, TMEM243, TMEM244, TMEM245, TMEM247, TMEM248, TMEM249, TMEM250, TMEM252, TMEM253, TMEM254, TMEM255A, TMEM255B, TMEM256, TMEM258, TMEM259, TMEM26, TMEM260, TMEM263, TMEM266, TMEM267, TMEM268, TMEM270, TMEM273, TMEM278, TMEM30A, TMEM30B, TMEM31, TMEM33, TMEM35B, TMEM37, TMEM39A, TMEM39B, TMEM40, TMEM41A, TMEM41B, TMEM42, TMEM44, TMEM45A, TMEM45B, TMEM47, TMEM50A, TMEM50B, TMEM51
TMEM52, TMEM52B, TMEM53, TMEM54, TMEM60, TMEM61, TMEM62, TMEM63B, TMEM63C, TMEM64, TMEM65, TMEM68, TMEM69, TMEM71, TMEM72, TMEM74B, TMEM78, TMEM79, TMEM80, TMEM81, TMEM82, TMEM86A, TMEM86B, TMEM87A, TMEM87B, TMEM88, TMEM89, TMEM91, TMEM92, TMEM94, TMEM95, TMEM97, TMEM98, TMEM9B, TMIE, TMIGD1, TMPPE, TMPRSS11A, TMPRSS11B, TMPRSS11F, TMPRSS12, TMPRSS13, TMPRSS15, TMPRSS4, TMT1A, TMTC1, TMTC2, TMTC3, TMTC4, TMUB1
TMUB2, TMX1, TMX2, TMX4, TNF, TNFRSF10A, TNFRSF10B, TNFRSF10D, TNFRSF11A, TNFRSF12A, TNFRSF13B, TNFRSF13C, TNFRSF14, TNFRSF19, TNFRSF21, TNFRSF4, TNFRSF9, TNFSF10, TNFSF15, TNFSF4, TNFSF8, TNFSF9, TNK1, TNK2, TNMD, TOM1, TOM1L1, TOMT, TOR4A, TP53I11, TPBG, TPBGL, TPO, TPRA1, TPSG1, TPTE, TRAF3IP3, TRAM2, TRARG1, TRHDE, TRIL, TRIM59, TRPA1, TRPC1, TRPC3, TRPC4, TRPC6, TRPM2, TRPM3, TRPM6
TRPM7, TRPV3, TSBP1, TSC1, TSC2, TSG101, TSNARE1, TSPAN10, TSPAN11, TSPAN13, TSPAN14, TSPAN15, TSPAN16, TSPAN17, TSPAN18, TSPAN19, TSPAN2, TSPAN3, TSPAN31, TSPAN32, TSPAN33, TSPAN4, TSPAN5, TSPAN6, TSPAN7, TSPAN8, TSPAN9, TVP23A, TVP23B, TVP23C, TXNDC15, TYROBP, UBAC2, UBR3, UBR4, UGT2A1, UGT2A2, UGT2A3, UGT3A1, UGT3A2, UGT8, UNC13B, UNC13C, UNC13D, UNC5B, UNC5C, UNC5CL, UNC5D, UNC79, UNC80
UPK1A, UPK1B, UPK3BL1, UQCC4, UQCC5, USP32, VAMP3, VANGL1, VANGL2, VASN, VCAM1, VHL, VKORC1L1, VLDLR, VMA12, VPS26B, VPS29, VPS35, VPS35L, VPS36, VSIG1, VSIG10, VSIG10L, VSIG2, VSIG4, VSIG8, VSIR, VSTM1, VSTM2B, VSTM5, WBP1L, WDFY3, WDFY4, WDR11, WDR83OS, WSCD1, WSCD2, XK, XKR4, XKR5, XKR6, XKR7, XKR8, XKR9, XKRY, YIF1B, YIPF1, YIPF2, YIPF6, YRDC
YWHAH-AS1, ZBED3, ZDHHC1, ZDHHC11, ZDHHC11B, ZDHHC12, ZDHHC14, ZDHHC15, ZDHHC18, ZDHHC19, ZDHHC2, ZDHHC20, ZDHHC21, ZDHHC22, ZDHHC23, ZDHHC24, ZDHHC4, ZDHHC7, ZNRF1, ZNRF4, ZPLD1

Category: membrane